PYGO1: pathway-derived functional interactions
Reactome functional interaction network. Organism: Homo sapiens.

PYGO1 acts on [catalysis, same complex, shared input] TCF7L1, TCF7L2.
PYGO1 acts on [catalysis] AXIN1, CCND1, EN1, EN2, H4C1, MMP7, MYC, MYCL, MYCN, PPARD, TBXT.
PYGO1 is functionally linked, without direction, to [same complex, shared input] ARID1A, ASH2L, BCL9, BCL9L, CREBBP, CTNNB1, EP300, EP400, HELLS, HLTF, KMT2D, LEF1, MEN1, RBBP5, SMAD1, SMAD4, SMARCA1, SMARCA2, SMARCA4, SMARCA5, SMARCAL1, SMARCB1, SMARCC1, SMARCC2, SMARCD1, SMARCD2, SMARCD3, SMARCE1, SRCAP.
PYGO1 is functionally linked, without direction, to [shared input] APC, BTRC, CTBP1.